Possible Homo sapiens genes, matched automatically to the figure's text: CD28, TLR2, GCK, FOXO1, FOXO3, MYC, FOXP3

Caption: Effect of glycolysis on Tregs. CD28 on the surface of Tregs is activated to promote GCK expression via PI3K/mTORC2, GCK, and actin, which can promote cytoskeletal remodeling, and GCK can promote glycolysis to provide energy. Upon stimulation of TLR1/2 or IL-2R on the Treg surface, activation of the PI3K/AKT/mTORC1 signaling pathway promotes Glut1 expression on the cell membrane surface and promotes glycolysis to promote proliferation. Akt inhibits the function of Tregs by inhibiting the expression of Foxp3, which in turn inhibits the transcription factor Foxo1/3. Foxp3 inhibits glycolysis by inhibiting the signaling pathway of PI3K/AKT/mTORC1 and the expression of Myc. AMPK in Tregs inhibits glycolysis by suppressing mTORC1
Paper: Effects of tumor metabolic microenvironment on regulatory T cells. Yi-an Wang, et al. Mol Cancer. 2018;17:168. PMC6260778, Fig. 3
Pathway figure: Effect of glycolysis on Tregs
